A drug

## Properties
Formula: C17H27NO3
Exact mass: 293.1991
Mol weight: 293.40

## Efficacy
Anesthetic (local)

## Targets
SCN1A
SCN2A
SCN3A
SCN4A
SCN5A
SCN8A
SCN9A
SCN10A
SCN11A

## Pathways of the targets
Dopaminergic synapse (hsa04728)

This drug is Pramocaine (INN).
KEGG drug D08407

## Classification
Anatomical Therapeutic Chemical (ATC) classification > C CARDIOVASCULAR SYSTEM > C05 VASOPROTECTIVES > C05A AGENTS FOR TREATMENT OF HEMORRHOIDS AND ANAL FISSURES FOR TOPICAL USE > C05AD Local anesthetics > C05AD07 Pramocaine
Anatomical Therapeutic Chemical (ATC) classification > D DERMATOLOGICALS > D04 ANTIPRURITICS, INCL. ANTIHISTAMINES, ANESTHETICS, ETC. > D04A ANTIPRURITICS, INCL. ANTIHISTAMINES, ANESTHETICS, ETC. > D04AB Anesthetics for topical use > D04AB07 Pramocaine
Target-based classification of drugs > Ion channels > Voltage-gated ion channels > Sodium channels > SCN1A
Target-based classification of drugs > Ion channels > Voltage-gated ion channels > Sodium channels > SCN2A
Target-based classification of drugs > Ion channels > Voltage-gated ion channels > Sodium channels > SCN3A
Target-based classification of drugs > Ion channels > Voltage-gated ion channels > Sodium channels > SCN4A
Target-based classification of drugs > Ion channels > Voltage-gated ion channels > Sodium channels > SCN5A
Target-based classification of drugs > Ion channels > Voltage-gated ion channels > Sodium channels > SCN8A
Target-based classification of drugs > Ion channels > Voltage-gated ion channels > Sodium channels > SCN9A
Target-based classification of drugs > Ion channels > Voltage-gated ion channels > Sodium channels > SCN10A
Target-based classification of drugs > Ion channels > Voltage-gated ion channels > Sodium channels > SCN11A

## Comment
Same as: C07892
ATC code: C05AD07 D04AB07
Chemical structure group: DG00300

## Cross-references
CAS: 140-65-8
PubChem: 96025093
PDB-CCD: PX9[PDBj]
LigandBox: D08407
NIKKAJI: J5.793B
